Review of the Developments of Bacterial Medium-Chain-Length Polyhydroxyalkanoates (mcl-PHAs)
Review of the Developments of Bacterial Medium-Chain-Length Polyhydroxyalkanoates (mcl-PHAs). V. Uttej Nandan Reddy, et al. Bioengineering (Basel). 2022 May;9(5):225. PMC9137849, F3

Metabolic pathway involved in the synthesis of PHAs from sugars. PhaA: β-ketothiolase; PhaB: β-ketoacyl-CoA reductase; PhaC: PHA synthase; PhaZ: PHA depolymerase.
